# Flunarizine Calcium Channel Artery Dilation Action Pathway (SMP0126303)

Organism: Homo sapiens
Category: Drug Action

## Proteins
Myosin light chain kinase, smooth muscle (MYLK, Q15746); Voltage-dependent L-type calcium channel subunit beta-1 (CACNB1, Q02641); Voltage-dependent L-type calcium channel subunit alpha-1C (CACNA1C, Q13936); Myosin light chain 3 (MYL3, P08590); Inositol 1,4,5-trisphosphate receptor type 1 (ITPR1, Q14643); Voltage-dependent calcium channel subunit alpha-2/delta-1 (CACNA2D1, P54289); Calmodulin; Kinase

## Genes in the diagram
PPP1CB, CALM1

## Compounds and other labels in the diagram
Activation; Calcium; Flunarizine; Inhibition; Magnesium; Manganese; Protein

## Summary
Flunarizine is a selective calcium-entry blocker used as migraine prophylaxis in patients with severe and frequent episodes who have not responded adequately to more common treatments. Flunarizine is a selective calcium entry blocker with calmodulin binding properties and histamine H1 blocking activity. It is effective in the prophylaxis of migraine, occlusive peripheral vascular disease, vertigo of central and peripheral origin, and as an adjuvant in the therapy of epilepsy. Flunarizine inhibits the influx of extracellular calcium through myocardial and vascular membrane pores by physically plugging the channel. The decrease in intracellular calcium inhibits the contractile processes of smooth muscle cells, causing dilation of the coronary and systemic arteries, increased oxygen delivery to the myocardial tissue, decreased total peripheral resistance, decreased systemic blood pressure, and decreased afterload. Some side effects of using flunarizine may include tiredness, weight gain, and low mood. It can be found under the brand name Sibelium.

## References
PMID 29126136, PMID 1987188, PMID 6343298, PMID 3417683, PMID 3357795, PMID 2789520, PMID 10198165, PMID 8575746, PMID 9160829, PMID 6385987, PMID 7925473, PMID 12508121, PMID 2843813